EC 4.2.99.18: DNA-(apurinic or apyrimidinic site) lyase (BRENDA) (part 7 of 21)
Reaction: the C-O-P bond 3' to the apurinic or apyrimidinic site in DNA is broken by a beta-elimination reaction, leaving a 3'-terminal unsaturated sugar and a product with a terminal 5'-phosphate

Metals and ions (continued):
- Mg2+ (LMAP mutant A138D reaches a maximum of 3'-PG excision activity at Mg2+ concentrations around 2.5 mM, wild-type enzyme reaches maximum activity at higher metal concentrations. In case of a THF-containing oligonucleotide as substrate, the parasite enzymes LMAP and LMAPA138D, obtains the activity peaks at different magnesium concentrations (10 and 2.5 mM).); Leishmania major [Castillo-Acosta 2009]
- Mg2+ (Mg2+ or Mn2+ required); Rattus norvegicus, Saccharomyces cerevisiae, Desulfotomaculum nigrificans [Thibodeau 1980a, Brictreux-Gregoire 1983, Foury 1982, Sako 1984]
- Mg2+ (Mg2+ or Mn2+ required, Mg2+ better than Mn2+); Chlamydomonas reinhardtii [Frost 1984]
- Mg2+ (Mg2+, with potential binding sites A and B, binds at the B site of wild-type APE1-substrate complex and moves to the A site after cleavage occurs); Homo sapiens [Mantha 2008]
- Mg2+ (activates, Mg2+ or Mn2+ is required for endonuclease and exonuclease activity of APE1. Mg2+ is required for both binding of the protein with DNA and cleavage of phosphodiester bond catalyzed by APE1. Depending on the Mg2+ concentration, the limiting stage of the process can change); Homo sapiens [Dyrkheeva 2016]
- Mg2+ (activates, required and involved in catalytic mechanism, Mg2+ ions stabilize the protein structure and the enzyme-substrate complex. Analysis of enzyme-substrate complexes with bound Mg2+); Homo sapiens [Miroshnikova 2016]
- Mg2+ (activity against abasic sites in single-stranded DNA); Homo sapiens [Marenstein 2004]
- Mg2+ (binds to APE1 and a functional APE1-substrate DNA complex with an overall stoichiometry of one Mg2+ per mole of APE1, the chemistry central to the function of APE1 is water activated by a Mg2+ ion, Mg2+ binding is an absolute requirement for the endonucleolytic activity); Homo sapiens [Lipton 2008]
- Mg2+ (both the endoribonuclease and the ssRNA apurinic/apyrimidinic site cleavage activities of wild-type APE1 are present in the absence of Mg2+, while ssDNA apurinic/apyrimidinic site cleavage requires Mg2+, optimally at 0.5-2.0 mM); Homo sapiens [Kim 2011]
- Mg2+ (endonuclease A does not require Mg2+ for full activity); Homo sapiens [Brent 1983]
- Mg2+ (endonuclease B has an absolute requirement for Mg2+); Homo sapiens [Brent 1983]
- Mg2+ (included in assay medium); Homo sapiens [Guay 2008, Zhao 2008]
- Mg2+ (ion concentrations ranging from 0.2 to 2 mM Mg2+ promotes catalysis, APE1 is enhanced approximately 2fold (compared with the absence of Mg2+) in the presence of 2 mM Mg2+); Homo sapiens, Rattus norvegicus [Kim 2010]
- Mg2+ (maximally stimulated at 10 mM); Pyrococcus furiosus [Kiyonari 2009]
- Mg2+ (metal-dependent enzyme); Homo sapiens [Batebi 2018]
- Mg2+ (optimal concentration: 1-5 mM); Mus musculus [Tomkinson 1988]
- Mg2+ (optimal concentration: 10 mM); Desulfotomaculum nigrificans [Sako 1984]
- Mg2+ (optimal concentration: 2 mM (endonuclease D4)); Saccharomyces cerevisiae [Armel 1984]
- Mg2+ (optimal concentration: 2.5-30 mM); Streptococcus mutans [Hahn 1999]
- Mg2+ (optimal concentration: 20 mM); Bacillus subtilis [Sako 1980]
- Mg2+ (optimal concentration: 3 mM); Homo sapiens [Shaper 1982]
- Mg2+ (optimal concentration: 4 mM for endonuclease D1 and D2); Saccharomyces cerevisiae [Armel 1984]
- Mg2+ (optimal concentration: 4-5 mM); Mus musculus [Nes 1980b]
- Mg2+ (optimal concentration: 5-10 mM); Rattus norvegicus [Brictreux-Gregoire 1983]
- Mg2+ (optimal concentration: 6 mM, endonuclease E); Saccharomyces cerevisiae [Armel 1984]
- Mg2+ (optimal concentration: 8 mM, endonuclease D3); Saccharomyces cerevisiae [Armel 1984]
- Mg2+ (or Mn2+, absolutely required); Bacillus subtilis [Banos 2010]
- Mg2+ (repair of 5-OH-C opposite guanine is stimulated 2-fold with increasing concentrations, 5-OH-C paired with adenine is poorly repaired with increasing Mg2+ concentrations, no incision of 5-OH-C opposite adenine above 15 mM Mg2+); Homo sapiens [Eide 2001]
- Mg2+ (required); Escherichia coli, Homo sapiens, Saccharomyces cerevisiae, Bacillus subtilis, Bos taurus, Rattus norvegicus [Gossard 1978, Shaper 1982, Armel 1984, Sako 1980, Henner 1987, Kim 1993, Yoshida 2003, Ilina 2018, Kladova 2018, Kuznetsov 2016, Roychoudhury 2017, Beaver 2015, Kuznetsova 2018b]
- Mg2+ (required for APE1-catalyzed endonuclease activity); Homo sapiens [Baldwin 2009]
- Mg2+ (required, MtbXthA is inactive in AP site incision assays in the absence of Mg2+, while increasing activity is observed with increasing Mg2+ concentration between 1-10 mM. The protein exhibits maximal incision activity, 60%, when no NaCl is included in the buffer); Mycobacterium tuberculosis [Khanam 2015]
- Mg2+ (required, activates, best at 5 mM); Helicobacter pylori [Turgimbayeva 2018]
- Mg2+ (required. Increasing the Mg2+ concentration alters the ratio of turns to beta-strands, and this change may be associated with the conformational changes required to achieve an active state); Homo sapiens, Mus musculus [Adhikari 2012]
- Mg2+ (stimulates); Phaseolus coccineus, Mus musculus, Bacillus subtilis, Streptococcus mutans [Thibodeau 1977, Tomkinson 1988, Inoue 1978, Nes 1980b, Hahn 1999]
- Mg2+ (the optimized buffer used for the endonuclease assay contains 5 mM MgCl2); African swine fever virus [Redrejo-Rodriguez 2006]
- Mg2+ (the standard reaction buffer used for the nuclease assay is supplemented with 15 mM MgCl2); Neisseria meningitidis [Carpenter 2007]
- Mg2+ required; Homo sapiens [Jiang 2015]
- MgCl2 (tetrahydrofuran*G incision is efficiently catalyzed at 0.001 mM Mg2+, 5 mM MgCl2 are required for optimal AP endonuclease activity); Homo sapiens [Gros 2004]
- Mn2+ (0.1-1.0 mM, strong stimulation of all DNA repair activities); Triticum aestivum [Joldybayeva 2014]
- Mn2+ (1 mM); Homo sapiens [Shaper 1982]
- Mn2+ (10-20 mM); Desulfotomaculum nigrificans [Sako 1984]
- Mn2+ (Glu in amino acid position 96 binds to the divalent cation); Homo sapiens [Mundle 2009]
- Mn2+ (In order to cleave phosphodiester bonds in the course of endonuclease and exonuclease reactions catalyzed by APE1, Mg2+ or Mn2+ is needed); Mus musculus [Dyrkheeva 2008]
- Mn2+ (Mn2+ or Mg2+ required); Rattus norvegicus, Saccharomyces cerevisiae, Desulfotomaculum nigrificans, Chlamydomonas reinhardtii [Thibodeau 1980a, Brictreux-Gregoire 1983, Foury 1982, Sako 1984, Frost 1984]
- Mn2+ (activates); Homo sapiens, Helicobacter pylori [Miroshnikova 2016, Turgimbayeva 2018]
- Mn2+ (activates, Mg2+ or Mn2+ is required for endonuclease and exonuclease activity of APE1); Homo sapiens [Dyrkheeva 2016]
- Mn2+ (active site); Homo sapiens [Zawahir 2009]
- Mn2+ (can only partially replace Mg2+); Bos taurus [Henner 1987]
- Mn2+ (divalent metal content); Escherichia coli [Garcin 2008]
- Mn2+ (maximally stimulated at 10 mM); Pyrococcus furiosus [Kiyonari 2009]
- Mn2+ (optimum: 4-5 mM); Mus musculus [Nes 1980b]
- Mn2+ (or Mg2+, absolutely required); Bacillus subtilis [Banos 2010]
- Mn2+ (partial stimulation); Homo sapiens [Shaper 1982]
- Mn2+ (required); Sulfolobus islandicus [Yan 2017]
- Mn2+ (stimulates); Phaseolus coccineus, Mus musculus, Bacillus subtilis [Thibodeau 1977, Tomkinson 1988, Inoue 1978, Nes 1980b]
- Na+ (65 mM included in assay medium); Homo sapiens [Mundle 2009]
- NaCl (150 mM, higher concentrations inhibit); Saccharomyces cerevisiae [Unk 2000]
- NaCl (50 mM, 50% stimulation); Saccharomyces cerevisiae [Foury 1982]
- NaCl (50 mM: slight stimulation, 500 mM: complete inhibition); Bacillus subtilis [Inoue 1978]
- NaCl (MtbXthA exhibits an increase in AP site incision activity in a salt-dependent manner. Optimum conditions are 2 mM MgCl2 and 150 mM NaCl with 75% incision activity. Addition of more than 200 mM salt, strongly inhibits the endonuclease activity); Mycobacterium tuberculosis [Khanam 2015]
- NaCl (enzyme form A: optimal activity in 20 mM NaCl or KCl, enzyme form B: more active without salt); Mus musculus [Tomkinson 1988]
- NaCl (optimal concentration: 25-50 mM); Bos taurus [Henner 1987]
- NaCl (optimal concentration: 50 mM); Geobacillus stearothermophilus [Bibor 1978]
- NaCl (slight stimulation at 10 to 30 mM, inhibition above 100 mM); Rattus norvegicus [Thibodeau 1980a]
- NaCl (stimulates); Geobacillus stearothermophilus, Bos taurus [Bibor 1978, Henner 1987]
- Ni2+ (activates); Homo sapiens [Miroshnikova 2016]
- Ni2+ (activates at 0.01 mM, inhibits at 0.1 mM); Helicobacter pylori [Turgimbayeva 2018]
- Sm2+ (the divalent metal ion soaked with the protein crystals is found specifically to associate with the glutamate residue); Homo sapiens [Yang 2008]
- Zn2+; Escherichia coli [Kropachev 2006]
- Zn2+ (Divalent metal content, Zn3-site mutations result in major activity loss, whereas Zn1 and Zn2 ligand mutations cause low to severe loss of catalytic efficiency. In the DNA-free wild-type enzyme structure, two metal ions (Zn1 and Zn2) are partially buried from solvent and bind a bridging hydroxide anion. The third metal ion (Zn3) is mostly solvent accessible, is distant from Zn1 and Zn2 and ligates a tightly bound water molecule to complete its coordination shell); Escherichia coli [Garcin 2008]
- Zn2+ (EndoIV contains two Fe2+ ions and one Zn2+ ion, crystallography data. The Zn2+ ion is coordinated by His182, Asp227, His229); Geobacillus kaustophilus [Asano 2011]
- Zn2+ (His83 coordinates one of three Zn2+ ions in Apn1's active site, structure comparisons. Structure of enzyme mutant H83A Apn1-substrate DNA complex with three Zn2+ ions containing Zn2+ ions per molecule of mutant enzyme, overview. Zn2+ ions are involved in catalysis); Saccharomyces cerevisiae [Dyakonova 2015]
- Zn2+ (activates); Homo sapiens [Miroshnikova 2016]
- Zn2+ (activates at 0.01 mM, inhibits at 0.1 mM); Helicobacter pylori [Turgimbayeva 2018]
- Zn2+ (no effect); Phaseolus coccineus [Thibodeau 1977]
- Zn2+ (required for catalysis, molecular dynamics. The active site of H83A Apn1 contains only two Zn2+ ions, with their positions being changed versus a trinuclear Zn2+ cluster of wild-type Apn1); Saccharomyces cerevisiae [Dyakonova 2018]
- Zn2+ (stimulation half as effective as with Mg2+); Mus musculus [Tomkinson 1988]
- Zn2+ (the optimized buffer used for the exonuclease assay contains 5 mM ZnCl2); African swine fever virus [Redrejo-Rodriguez 2006]

Activators (+):
- APE1 functional activation is a consequence of different stimuli (UV light, hypoxia, ischemia/reperfusion, hypxic-ischemic insult, Helicobacter pylori infection, reactive oxygen species, atherosclerotic plaque, TSH, CD40 triggering, P2Y triggering, cysteamine-induced duodenal ulceration, Pb asbestos, intracellular Ca2+) that generate both physiological and toxic oxidative stress conditions or increase the intracellular cAMP levels leading to different outcomes; Homo sapiens [Tell 2008]
- acetylation of APE1 enhances its AP catalytic efficiency. ANd APE1 acetylation enhances its interaction with downstream BER proteins and stability on chromatin; Homo sapiens [Roychoudhury 2017]
- after infection with adenoviral constructs (mutant C65A) and treatment with 50 micromol/l cisplatin, Ape1 is overexpressed in sensory neuronal rat cell cultures; Rattus norvegicus [Jiang 2008]
- expression is altered in several metabolic and proliferative disorders such as in tumors and aging; Homo sapiens [Tell 2008]
- expression of AdAPE1/Ref-1 is significantly higher in cells transfected with AdAPE1/Ref-1 than in the control cells (5.3-fold) demonstrating that infection with AdAPE1/Ref-1 can significantly increase the amount of cytoplasmic APE1/Ref-1 in human umbilical vein endothelial cells; Homo sapiens [Park 2008]
- functional triggering of membrane-bound receptors (such as those for thyrotropin, CD40L, ATP, interleukin-2) can lead to APE1 functional activation through intracellular generation of sublethal doses of reactive oxygen species; Homo sapiens [Tell 2008]
- no increase in the amount of Y-box-binding protein-1/hNTH1 complex in transfected MCF-7 cells after camptothecin or mitomycin C treatments compared to untreated MCF7 cells; Homo sapiens [Guay 2008]
- oxidative stress enhances enzyme activity by activation of the APE promoter; Homo sapiens [Grosch 1999]
- the 3'-5'-exonuclease activity of APE1 towards the DNA with a 5'-pFx02group is stimulated in the presence of PARP1; Homo sapiens [Dyrkheeva 2016]
- 8-oxoguanine-DNA glycosylase (OGG1 stimulates the hydrolytic activity of AP endonuclease); Homo sapiens [Sidorenko 2007]
- APE1 (APE1, a human homolog of Escherichia coli exonuclease III Xth stimulates under conditions of Vmax); Homo sapiens [Marenstein 2003]
- ATP (in presence of 1 mM Mg2+, Ape1 abasic endonuclease activity is stimulated (1.75- and 1.25-fold at 0.5 and 1 mM ATP concentrations). At 10 mM MgCl2, the higher concentrations of ATP has stimulatory effects on AP site incision by Ape1); Homo sapiens [Berquist 2008]
- cisplatin (2fold increase in Y-box-binding protein-1/hNTH1 complex formation in transfected MCF-7 cells after a treatment of 12 microM cisplatin for 4 h); Homo sapiens [Guay 2008]
- cisplatin (cisplatin-induced (chemotherapeutic agent) increase in Api1 expression after exposition with 25 micromol/l or higher concentrations for 24 hours, Api1 is neuroprotective against cisplatin-induced neurotoxity); Rattus norvegicus [Jiang 2008]
- cockayne syndrome B protein (CSB protein stimulates the AP site incision activity of APE1); Homo sapiens [Wong 2007]
- cockayne syndrome B protein (cockayne syndrome B protein potentiates the APE1 activity on fully paired AP-DNA but much more on bubble AP-DNA, suggesting a role for this protein in the transcription-repair pathway); Homo sapiens [Tell 2008]
- dithiothreitol (stimulates over 100% at 1 mM); Chlamydomonas reinhardtii [Frost 1984]
- DNA-dependent ATPase CSB (in presence of 1 mM Mg2+, enzyme stimulates AP site incision by Ape1 in the absence of ATP on both fully paired duplex DNA (42F-42Comp) and an 11-nt bubble duplex substrate containing a centrally located abasic site (42F-42bubbleComp). When 2.5 mM ATP is included in the reactions with 1 mM MgCl2, inhibition of Ape1 incision activity is detected); Homo sapiens [Berquist 2008]
- Helicobacter pylori (CagA+) water-extract protein (HPWEP) (HPWEP-stimulation significantly increases APE-1 mRNA expression levels in human peripheral macrophages. HPWEP-stimulation increases APE-1 expression levels in AGS cells. HPWEP stimulation increases APE-1 protein expression in gastric epithelial MKN-28 cells in a dose-dependent manner (1:30 and 1:10 dilution). When normalized to beta-actin, HPWEP stimulation at a 1:10 dilution significantly increases APE-1 protein expression compared to control MKN-28 cells. APE-1 protein expression is further increased in HPWEP (1:10 dilution) stimulated MKN-28 cells after treatment with hypo/reoxygenation.); Homo sapiens [Futagami 2008]
- human X-ray repair cross-complementing group 1 protein (stimulates APendonuclease and 3'-phosphodiesterase activities of APE1 and increases efficiency of 3'-5'-exonuclease excision of the match as well as noncanonical pairs by APE1); Mus musculus [Dyrkheeva 2008]
- imidazole (enhances activity of wild-type enzyme markedly, enhances Y171A somewhat and fails to enhance Y171F. When stoichiometric levels of tyrosine are included in the reaction with imidazole, wild-type enzyme as well as mutant enzymes are stimulated. Degree of stimulation of wild-type enzyme continues to exceed that of the mutants); Homo sapiens [Mundle 2004]
- KCl; Homo sapiens, Bos taurus [Chattopadhyay 2006]
- KCl (varying concentrations of KCl show an initial decrease followed by a significant increase in KD value for the APE/AP DNA binding); Homo sapiens [Adhikari 2008]
- lipopolysaccharide (100 ng/ml lipopolysaccharide stimulates the upregulation and nuclear translocation of APE1 in activated macrophages. APE1 critically mediates both the translocation of NF-B to the nucleus and the expression of inducible nitric oxide synthase by murine macrophage RAW264.7 cells after stimulation with LPS); Homo sapiens [Yuk 2008]
- NaCl (the highest AP endonuclease activity is observed at NaCl concentrations of 100-150 mM); Pyrococcus furiosus [Kiyonari 2009]
- oxidative stress; Mus musculus [Tomasi 2009]
- S-adenosylmethionine (S-adenosylmethionine co-treatment is able to increase APEX1 protein levels); Mus musculus [Tomasi 2009]
- Triton X-100 (20-50% stimulation at 0.03%); Chlamydomonas reinhardtii [Frost 1984]
- Triton X-100 (increases activity of nuclear membrane enzyme, activity of nuclear sap and chromatin non-histone enzyme untouched or decreased); Rattus norvegicus [Thibodeau 1980b]
- Triton X-100 (no stimulation); Mus musculus [Tomkinson 1988]
- UV light (3fold increase in Y-box-binding protein-1/hNTH1 complex formation in transfected MCF-7 cells after a treatment with a UV irradiation dose of 40 J/m2 tested for 4 h); Homo sapiens [Guay 2008]
- Y-box-binding protein-1 (protein strongly stimulates in vitro the activity of hNTH1 toward DNA duplex probes containing oxidized bases, lesions prone to be present in cisplatin treated cells); Homo sapiens [Guay 2008]

References:
[Thibodeau 1980a] Thibodeau, L.; Bricteux, S.; Verly, W.G. Purification and properties of the major apurinic/apyrimidinic endodeoxyribonuclease of rat-liver chromatin (1980), Eur. J. Biochem., 110, 379-385.
[Thibodeau 1980b] Thibodeau, L.; Verly, W.G. Cellular localization of the apurinic/apyrimidinic endodeoxyribonucleases in rat liver (1980), Eur. J. Biochem., 107, 555-563.
[Brictreux-Gregoire 1983] Brictreux-Gregoire, S.; Habraken, Y.; Verly, W.G. The apurinic/apyrimidinic endodeoxyribonuclease of rat-liver chromatin (1983), Eur. J. Biochem., 129, 509-517.
[Foury 1982] Foury, F. Endonucleases in yeast mitochondria: apurinic and manganese-stimulated deoxyribonuclease activities in the inner mitochondrial membrane of Saccharomyces cerevisiae. (1982), Eur. J. Biochem., 124, 253-259.
[Thibodeau 1977] Thibodeau, L.; Verly, W.G. Purification and properties of a plant endonuclease specific for apurinic sites (1977), J. Biol. Chem., 252, 3304-3309.
[Tomkinson 1988] Tomkinson, A.E.; Bonk, R.T.; Linn, S. Mitochondrial endonuclease activities specific for apurinic/apyrimidinic sites in DNA from mouse cells (1988), J. Biol. Chem., 263, 12532-12537.
[Sako 1984] Sako, Y.; Uchida, A.; Kadota, H. Isolation and characterization of an apurinic endodeoxyribonuclease from the anaerobic thermophile Desulfotomaculum nigrificans (1984), J. Gen. Microbiol., 130, 1525-1534.
[Gossard 1978] Gossard, F.; Verly, W.G. Properties of the main endonucleases specific for apurinic sites of Escherichia coli (endonuclease VI) (1978), Eur. J. Biochem., 82, 321-332.
[Bibor 1978] Bibor, V.; Verly, W.G. Purification and properties of endonuclease specific for apurinic sites of Bacillus stearothermophilus (1978), J. Biol. Chem., 253, 850-855.
[Inoue 1978] Inoue, T.; Kada, T. Purification and properties of a Bacillus subtilis endonuclease specific for apurinic sites in DNA (1978), J. Biol. Chem., 253, 8559-8563.
[Shaper 1982] Shaper, N.L.; Grafstrom, R.H.; Grossman, L. Human placental apurinic/apyrimidinic endonuclease. Its isolation and characterization (1982), J. Biol. Chem., 257, 13455-13458.
[Brent 1983] Brent, T.P. Properties of a human lymphoblast AP-endonuclease asociated with activity for DAN damaged by ultraviolet light, gamma-rays, or osmium tetroxide (1983), Biochemistry, 22, 4507-4512.
[Armel 1984] Armel, P.R.; Wallace, S.S. DNA repair in Saccharomyces, purification and characterization of apurinic endonuleases (1984), J. Bacteriol., 160, 895-902.
[Sako 1980] Sako, Y.; Uchida, A.; Kadota, H. Isolation Isolation and characterization of a magnesium-deoendebt apurinic sites specific endodeoxyribonuclease from BAcillus subtilis (1980), Agric. Biol. Chem., 44, 567-574.
[Frost 1984] Frost, B.F.; Small, G.D. Partial purification and characterization of the major endonuclease from Chlamydomonas reinhardtii (1984), Biochim. Biophys. Acta, 782, 170-176.
[Nes 1980b] Nes, I.F. Purification and characterization of an endonuclease specific for sites in DNA from a permanently established mouse palsmocytoma cell line (1980), Nucleic Acids Res., 8, 1575-1589.
[Henner 1987] Henner, W.D.; Kiker, N.P.; Jorgensen, T.J.; Munck, J.N. Purification and amino-terminal amino acid sequence of an apurinic/apyrimidinic endonuclease from calf thymus (1987), Nucleic Acids Res., 15, 5529-5544.
[Kim 1993] Kim, Y.S.; Oh, S.H. Purification and some properties of apurinic/apyrimidinic DNA endonucleases in rat liver (1993), Int. J. Biochem., 25, 1925-1933.
[Eide 2001] Eide, L.; Luna, L.; Gustad, E.C.; Henderson, P.T.; Essigmann, J.M.; Demple, B.; Seeberg, E. Human endonuclease III acts preferentially on DNA damage opposite guanine residues in DNA (2001), Biochemistry, 40, 6653-6659.
[Grosch 1999] Grosch, S.; Kaina, B. Transcriptional activation of apurinic/apyrimidinic endonuclease (Ape, Ref-1) by oxidative stress requires CREB (1999), Biochem. Biophys. Res. Commun., 261, 859-863.
[Hahn 1999] Hahn, K.; Faustoferri, R.C.; Quivey, R.G., Jr. Induction of an AP endonuclease activity in Streptococcus mutans during growth at low pH (1999), Mol. Microbiol., 31, 1489-1498.
[Marenstein 2003] Marenstein, D.R.; Chan, M.K.; Altamirano, A.; Basu, A.K.; Boorstein, R.J.; Cunningham, R.P.; Teebor, G.W. Substrate specificity of human endonuclease III (hNTH1). Effect of human APE1 on hNTH1 activity (2003), J. Biol. Chem., 278, 9005-9012.
[Unk 2000] Unk, I.; Haracska, L.; Johnson, R.E.; Prakash, S.; Prakash, L. Apurinic endonuclease activity of yeast Apn2 protein (2000), J. Biol. Chem., 275, 22427-22434.
[Yoshida 2003] Yoshida, A.; Ueda, T. Human AP endonuclease possesses a significant activity as major 3'-5' exonuclease in human leukemia cells (2003), Biochem. Biophys. Res. Commun., 310, 522-528.
[Mundle 2004] Mundle, S.T.; Fattal, M.H.; Melo, L.F.; Coriolan, J.D.; O'Regan, N.E.; Strauss, P.R. Novel role of tyrosine in catalysis by human AP endonuclease 1 (2004), DNA Repair, 3, 1447-1455.
[Marenstein 2004] Marenstein, D.R.; Wilson, D.M., 3rd; Teebor, G.W. Human AP endonuclease (APE1) demonstrates endonucleolytic activity against AP sites in single-stranded DNA (2004), DNA Repair, 3, 527-533.
[Gros 2004] Gros, L.; Ishchenko, A.A.; Ide, H.; Elder, R.H.; Saparbaev, M.K. The major human AP endonuclease (Ape1) is involved in the nucleotide incision repair pathway (2004), Nucleic Acids Res., 32, 73-81.
[Kropachev 2006] Kropachev, K.Y.; Zharkov, D.O.; Grollman, A.P. Catalytic mechanism of Escherichia coli endonuclease VIII: roles of the intercalation loop and the zinc finger (2006), Biochemistry, 45, 12039-12049.
[Sidorenko 2007] Sidorenko, V.S.; Nevinsky, G.A.; Zharkov, D.O. Mechanism of interaction between human 8-oxoguanine-DNA glycosylase and AP endonuclease (2007), DNA Repair, 6, 317-328.
[Carpenter 2007] Carpenter, E.P.; Corbett, A.; Thomson, H.; Adacha, J.; Jensen, K.; Bergeron, J.; Kasampalidis, I.; Exley, R.; Winterbotham, M.; Tang, C.; Baldwin, G.S.; Freemont, P. AP endonuclease paralogues with distinct activities in DNA repair and bacterial pathogenesis (2007), EMBO J., 26, 1363-1372.
[Adhikari 2008] Adhikari, S.; Uren, A.; Roy, R. Dipole-dipole interaction stabilizes the transition state of apurinic/apyrimidinic endonuclease-abasic site interaction (2008), J. Biol. Chem., 283, 1334-1339.
[Redrejo-Rodriguez 2006] Redrejo-Rodriguez, M.; Garcia-Escudero, R.; Yanez-Munoz, R.J.; Salas, M.L.; Salas, J. African swine fever virus protein pE296R is a DNA repair apurinic/apyrimidinic endonuclease required for virus growth in swine macrophages (2006), J. Virol., 80, 4847-4857.
[Chattopadhyay 2006] Chattopadhyay, R.; Wiederhold, L.; Szczesny, B.; Boldogh, I.; Hazra, T.K.; Izumi, T.; Mitra, S. Identification and characterization of mitochondrial abasic (AP)-endonuclease in mammalian cells (2006), Nucleic Acids Res., 34, 2067-2076.
[Wong 2007] Wong, H.K.; Muftuoglu, M.; Beck, G.; Imam, S.Z.; Bohr, V.A.; Wilson, D.M. Cockayne syndrome B protein stimulates apurinic endonuclease 1 activity and protects against agents that introduce base excision repair intermediates (2007), Nucleic Acids Res., 35, 4103-4113.
[Yuk 2008] Yuk, J.M.; Yang, C.S.; Shin, D.M.; Kim, K.K.; Lee, S.K.; Song, Y.J.; Lee, H.M.; Cho, C.H.; Jeon, B.H.; Jo, E.K. A Dual Regulatory Role of Apurinic/apyrimidinic Endonuclease 1/Redox Factor-1 in HMGB1-induced Inflammatory Responses (2008), Antioxid. Redox Signal., 11, 575-587.
[Tell 2008] Tell, G.; Quadrifoglio, F.; Tiribelli, C.; Kelley, M.R. The Many Functions of APE1/Ref-1: Not Only a DNA Repair Enzyme (2008), Antioxid. Redox Signal., 11, 601-619.
[Yang 2008] Yang, S.; Meyskens, F.L. Apurinic/apyrimidinic endonuclease /redox effector factor-1 (APE/Ref-1) a unique target for the prevention and treatment of human melanoma (2008), Antioxid. Redox Signal., 11, 639-650.
[Park 2008] Park, W.S.; Ko, E.A.; Jung, I.D.; Son, Y.K.; Kim, H.K.; Kim, N.; Park, S.Y.; Hong, K.W.; Park, Y.M.; Choi, T.H.; Han, J. APE1/Ref-1 promotes the effect of angiotensin II on Ca2+-activated K+ channel in human endothelial cells via suppression of NADPH oxidase (2008), Arch. Pharm. Res., 31, 1291-1301.
[Mundle 2009] Mundle, S.T.; Delaney, J.C.; Essigmann, J.M.; Strauss, P.R. Enzymatic mechanism of human apurinic/apyrimidinic endonuclease against a THF AP site model substrate (2009), Biochemistry, 48, 19-26.
[Dyrkheeva 2008] Dyrkheeva, N.S.; Khodyreva, S.N.; Lavrik, O.I. Interaction of APE1 and other repair proteins with DNA duplexes imitating intermediates of DNA repair and replication (2008), Biochemistry (Moscow), 73, 261-272.
[Jiang 2008] Jiang, Y.; Guo, C.; Vasko, M.R.; Kelley, M.R. Implications of apurinic/apyrimidinic endonuclease in reactive oxygen signaling response after cisplatin treatment of dorsal root ganglion neurons (2008), Cancer Res., 68, 6425-6434.
[Guay 2008] Guay, D.; Garand, C.; Reddy, S.; Schmutte, C.; Lebel, M. The human endonuclease III enzyme is a relevant target to potentiate cisplatin cytotoxicity in Y-box-binding protein-1 overexpressing tumor cells (2008), Cancer Sci., 99, 762-769.
[Tomasi 2009] Tomasi, M.L.; Iglesias-Ara, A.; Yang, H.; Ramani, K.; Feo, F.; Pascale, M.R.; Luz Martinez-Chantar, M.; Mato, J.M.; Lu, S.C. S-adenosylmethionine regulates apurinic/apyrimidinic endonuclease 1 stability: implication in hepatocarcinogenesis (2009), Gastroenterology, 136, 1025-1036.
[Futagami 2008] Futagami, S.; Hiratsuka, T.; Shindo, T.; Horie, A.; Hamamoto, T.; Suzuki, K.; Kusunoki, M.; Miyake, K.; Gudis, K.; Crowe, S.E.; Tsukui, T.; Sakamoto, C. Expression of apurinic/apyrimidinic endonuclease-1 (APE-1) in H. pylori-associated gastritis, gastric adenoma, and gastric cancer (2008), Helicobacter, 13, 209-218.
[Lipton 2008] Lipton, A.S.; Heck, R.W.; Primak, S.; McNeill, D.R.; Wilson, D.M.; Ellis, P.D. Characterization of Mg2+ binding to the DNA repair protein apurinic/apyrimidic endonuclease 1 via solid-state 25Mg NMR spectroscopy (2008), J. Am. Chem. Soc., 130, 9332-9341.
[Zhao 2008] Zhao, J.; Gao, F.; Zhang, Y.; Wei, K.; Liu, Y.; Deng, X. Bcl2 inhibits abasic site repair by down-regulating APE1 endonuclease activity (2008), J. Biol. Chem., 283, 9925-9932.
[Zawahir 2009] Zawahir, Z.; Dayam, R.; Deng, J.; Pereira, C.; Neamati, N. Pharmacophore guided discovery of small-molecule human apurinic/apyrimidinic endonuclease 1 inhibitors (2009), J. Med. Chem., 52, 20-32.
[Berquist 2008] Berquist, B.R.; McNeill, D.R.; Wilson, D.M. Characterization of abasic endonuclease activity of human Ape1 on alternative substrates, as well as effects of ATP and sequence context on AP site incision (2008), J. Mol. Biol., 379, 17-27.
[Mantha 2008] Mantha, A.K.; Oezguen, N.; Bhakat, K.K.; Izumi, T.; Braun, W.; Mitra, S. Unusual role of a cysteine residue in substrate binding and activity of human AP-endonuclease 1 (2008), J. Mol. Biol., 379, 28-37.
[Garcin 2008] Garcin, E.D.; Hosfield, D.J.; Desai, S.A.; Haas, B.J.; Bjoeras, M.; Cunningham, R.P.; Tainer, J.A. DNA apurinic-apyrimidinic site binding and excision by endonuclease IV (2008), Nat. Struct. Mol. Biol., 15, 515-522.
[Castillo-Acosta 2009] Castillo-Acosta, V.M.; Ruiz-Perez, L.M.; Yang, W.; Gonzalez-Pacanowska, D.; Vidal, A.E. Identification of a residue critical for the excision of 3-blocking ends in apurinic/apyrimidinic endonucleases of the Xth family (2009), Nucleic Acids Res., 37, 1829-1842.
[Kim 2010] Kim, S.E.; Gorrell, A.; Rader, S.D.; Lee, C.H. Endoribonuclease activity of human apurinic/apyrimidinic endonuclease 1 revealed by a real-time fluorometric assay (2010), Anal. Biochem., 398, 69-75.
[Baldwin 2009] Baldwin, M.R.; OBrien, P.J. Human AP endonuclease 1 stimulates multiple-turnover base excision by alkyladenine DNA glycosylase (2009), Biochemistry, 48, 6022-6033.
[Kiyonari 2009] Kiyonari, S.; Tahara, S.; Shirai, T.; Iwai, S.; Ishino, S.; Ishino, Y. Biochemical properties and base excision repair complex formation of apurinic/apyrimidinic endonuclease from Pyrococcus furiosus (2009), Nucleic Acids Res., 37, 6439-6453.
[Asano 2011] Asano, R.; Ishikawa, H.; Nakane, S.; Nakagawa, N.; Kuramitsu, S.; Masui, R. An additional C-terminal loop in endonuclease IV, an apurinic/apyrimidinic endonuclease, controls binding affinity to DNA (2011), Acta Crystallogr. Sect. D, 67, 149-155.
[Kim 2011] Kim, W.C.; Berquist, B.R.; Chohan, M.; Uy, C.; Wilson, D.M.; Lee, C.H. Characterization of the endoribonuclease active site of human apurinic/apyrimidinic endonuclease 1 (2011), J. Mol. Biol., 411, 960-971.
[Banos 2010] Banos, B.; Villar, L.; Salas, M.; de Vega, M. Intrinsic apurinic/apyrimidinic (AP) endonuclease activity enables Bacillus subtilis DNA polymerase X to recognize, incise, and further repair abasic sites (2010), Proc. Natl. Acad. Sci. USA, 107, 19219-19224.
[Adhikari 2012] Adhikari, S.; Manthena, P.V.; Kota, K.K.; Karmahapatra, S.K.; Roy, G.; Saxena, R.; Uren, A.; Roy, R. A comparative study of recombinant mouse and human apurinic/apyrimidinic endonuclease (2012), Mol. Cell. Biochem., 362, 195-201.
[Joldybayeva 2014] Joldybayeva, B.; Prorok, P.; Grin, I.R.; Zharkov, D.O.; Ishenko, A.A.; Tudek, B.; Bissenbaev, A.K.; Saparbaev, M. Cloning and characterization of a wheat homologue of apurinic/apyrimidinic endonuclease Ape1L (2014), PLoS ONE, 9, e92963.
[Yan 2017] Yan, Z.; Yuan, Z.; Ni, J.; Gu, L.; Shen, Y. Crystal structure of the crenarchaeal ExoIII AP endonuclease SisExoIII reveals a conserved disulfide bond endowing the protein with thermostability (2017), Biochem. Biophys. Res. Commun., 490, 774-779 .
[Dyrkheeva 2016] Dyrkheeva, N.S.; Lebedeva, N.A.; Lavrik, O.I. AP endonuclease 1 as a key enzyme in repair of apurinic/apyrimidinic sites (2016), Biochemistry (Moscow), 81, 951-967 .
[Dyakonova 2015] Dyakonova, E.S.; Koval, V.V.; Lomzov, A.A.; Ishchenko, A.A.; Fedorova, O.S. The role of His-83 of yeast apurinic/apyrimidinic endonuclease Apn1 in catalytic incision of abasic sites in DNA (2015), Biochim. Biophys. Acta, 1850, 1297-1309 .
[Ilina 2018] Ilina, E.S.; Khodyreva, S.N.; Lavrik, O.I. Unusual interaction of human apurinic/apyrimidinic endonuclease 1 (APE1) with abasic sites via the Schiff-base-dependent mechanism (2018), Biochimie, 150, 88-99 .
[Dyakonova 2018] Dyakonova, E.S.; Koval, V.V.; Lomzov, A.A.; Ishchenko, A.A.; Fedorova, O.S. Apurinic/apyrimidinic endonuclease Apn1 from Saccharomyces cerevisiae is recruited to the nucleotide incision repair pathway Kinetic and structural features (2018), Biochimie, 152, 53-62 .
[Jiang 2015] Jiang, X.; Shan, J.; Dai, N.; Zhong, Z.; Qing, Y.; Yang, Y.; Zhang, S.; Li, C.; Sui, J.; Ren, T.; Li, M.; Wang, D. Apurinic/apyrimidinic endonuclease 1 regulates angiogenesis in a transforming growth factor beta-dependent manner in human osteosarcoma (2015), Cancer Sci., 106, 1394-1401 .
[Kladova 2018] Kladova, O.A.; Bazlekowa-Karaban, M.; Baconnais, S.; Pietrement, O.; Ishchenko, A.A.; Matkarimov, B.T.; Iakovlev, D.A.; Vasenko, A.; Fedorova, O.S.; Le Cam, E.; Tudek, B.; Kuznetsov, N.A.; Saparbaev, M. The role of the N-terminal domain of human apurinic/apyrimidinic endonuclease 1, APE1, in DNA glycosylase stimulation (2018), DNA Repair, 64, 10-25 .
[Miroshnikova 2016] Miroshnikova, A.D.; Kuznetsova, A.A.; Vorobjev, Y.N.; Kuznetsov, N.A.; Fedorova, O.S. Effects of mono- and divalent metal ions on DNA binding and catalysis of human apurinic/apyrimidinic endonuclease 1 (2016), Mol. Biosyst., 12, 1527-1539 .
[Kuznetsov 2016] Kuznetsov, N.A.; Kupryushkin, M.S.; Abramova, T.V.; Kuznetsova, A.A.; Miroshnikova, A.D.; Stetsenko, D.A.; Pyshnyi, D.V.; Fedorova, O.S. New oligonucleotide derivatives as unreactive substrate analogues and potential inhibitors of human apurinic/apyrimidinic endonuclease APE1 (2016), Mol. Biosyst., 12, 67-75 .
[Roychoudhury 2017] Roychoudhury, S.; Nath, S.; Song, H.; Hegde, M.L.; Bellot, L.J.; Mantha, A.K.; Sengupta, S.; Ray, S.; Natarajan, A.; Bhakat, K.K. Human apurinic/apyrimidinic endonuclease (APE1) is acetylated at DNA damage sites in chromatin, and acetylation modulates its DNA repair activity (2017), Mol. Cell. Biol., 37, e00401-16 .
[Beaver 2015] Beaver, J.M.; Lai, Y.; Xu, M.; Casin, A.H.; Laverde, E.E.; Liu, Y. AP endonuclease 1 prevents trinucleotide repeat expansion via a novel mechanism during base excision repair (2015), Nucleic Acids Res., 43, 5948-5960 .
[Kuznetsova 2018b] Kuznetsova, A.A.; Matveeva, A.G.; Milov, A.D.; Vorobjev, Y.N.; Dzuba, S.A.; Fedorova, O.S.; Kuznetsov, N.A. Substrate specificity of human apurinic/apyrimidinic endonuclease APE1 in the nucleotide incision repair pathway (2018), Nucleic Acids Res., 46, 11454-11465 .
[Turgimbayeva 2018] Turgimbayeva, A.; Abeldenov, S.; Zharkov, D.O.; Ishchenko, A.A.; Ramankulov, Y.; Saparbaev, M.; Khassenov, B. Characterization of biochemical properties of an apurinic/apyrimidinic endonuclease from Helicobacter pylori (2018), PLoS ONE, 13, e0202232 .
[Batebi 2018] Batebi, H.; Dragelj, J.; Imhof, P. Role of AP-endonuclease (Ape1) active site residues in stabilization of the reactant enzyme-DNA complex (2018), Proteins, 86, 439-453 .
[Khanam 2015] Khanam, T.; Shukla, A.; Rai, N.; Ramachandran, R. Critical determinants for substrate recognition and catalysis in the M. tuberculosis class II AP-endonuclease/3'-5' exonuclease III (2015), Biochim. Biophys. Acta, 1854, 505-516 .